NUDT21: innate immunity interactions
Curated in InnateDB. Organism: Homo sapiens.

EZH2 interacts with NUDT21 (physical association). anti bait coimmunoprecipitation, epithelial cell, prostate gland, PMID 24457600; affinity chromatography technology, PMID 24457600
Phosphorylation of NUDT21 by SRPK1 (phosphorylation reaction; SRPK1 as enzyme, NUDT21 as enzyme target). protein kinase assay, PMID 23602568